KHDRBS1
Organism: Homo sapiens

Complexes listed under this subunit:
- APC x2, KHDRBS1 x2 [PDB; PDB:3qhe]
- KHDRBS1 x2 [PDB; PDB:7z9b, PDB:2xa6, PDB:7zam, PDB:7z89]
- CSK-GAP-A.p62 complex: CSK, KHDRBS1 [Compleat; PMID 7544435]
- FYN-KHDRBS1-PLCG1 complex: FYN, PLCG1, KHDRBS1 [CORUM; PMID 14647465]
- Sam68-p120GAP complex: RASA1, KHDRBS1 [CORUM, Compleat; PMID 11604231]
- ASPP1-SAM68 complex: KHDRBS1, PPP1R13B [CORUM, Compleat; PMID 16474851]
- HT_DM_Cluster203: KHDRBS3, KHDRBS1, ILF2, ILF3, KHDRBS2, ZFR, ZFR2 [Compleat; PMID 22036573]
- Sam68-p85 P13K-IRS-1-IR signaling complex: INSR, PIK3R1, IRS1, KHDRBS1 [CORUM, Compleat; PMID 11604231]